Idazoxan
Rattus norvegicus, Comparative Toxicogenomics Database, MeSH D019329

Idazoxan results in increased expression of mRNA:
- Nr3c1, Th (PMID 1351783)

Idazoxan results in decreased expression of mRNA:
- Crh (PMID 1351783)

Idazoxan results in decreased expression of protein:
- Gh1 (PMID 6150737)

Idazoxan results in decreased secretion of protein:
- Prl (PMID 1678730)

Interactions in context:
- [Idazoxan binds to and results in decreased activity of ADRA2A protein] which results in decreased susceptibility to amitraz (PMID 10582558)
- [Imipramine co-treated with Idazoxan] results in decreased activity of ADRB1 protein (PMID 2868116)
- Idazoxan inhibits the reaction [amitraz affects the expression of GAD2 mRNA] (PMID 26141220)
- [methylhistaprodifen co-treated with Idazoxan] inhibits the reaction [amitraz affects the expression of GAD2 mRNA] (PMID 26141220)
- [methylhistaprodifen co-treated with Idazoxan] inhibits the reaction [amitraz results in increased expression of GLS mRNA] (PMID 26141220)

Effects on cell and tissue processes:
- Idazoxan inhibits the reaction [amitraz affects gamma-aminobutyric acid biosynthetic process], in Hippocampus, Neurons, Cells, Cultured (PMID 26141220)
- [methylhistaprodifen co-treated with Idazoxan] inhibits the reaction [amitraz affects gamma-aminobutyric acid biosynthetic process], in Hippocampus, Neurons, Cells, Cultured (PMID 26141220)
- Idazoxan inhibits the reaction [amitraz affects L-glutamate biosynthetic process], in Hippocampus, Neurons, Cells, Cultured (PMID 26141220)
- [methylhistaprodifen co-treated with Idazoxan] inhibits the reaction [amitraz affects L-glutamate biosynthetic process], in Hippocampus, Neurons, Cells, Cultured (PMID 26141220)
- Idazoxan inhibits the reaction [amitraz results in increased positive regulation of cell death], in Hippocampus, Neurons, Cells, Cultured (PMID 26141220)
- [methylhistaprodifen co-treated with Idazoxan] inhibits the reaction [amitraz results in increased positive regulation of cell death], in Hippocampus, Neurons, Cells, Cultured (PMID 26141220)
- ICI 118551 inhibits the reaction [[Prazosin co-treated with Idazoxan] results in decreased regulation of blood pressure], in Blood Vessels (PMID 2894880)
- [Idazoxan co-treated with Prazosin] results in decreased regulation of blood pressure, in Blood Vessels (PMID 2894880)
- [Phenoxybenzamine co-treated with Idazoxan] results in decreased regulation of blood pressure, in Blood Vessels (PMID 2894880)
- ICI 118551 inhibits the reaction [[Prazosin co-treated with Idazoxan] results in decreased regulation of heart rate], in Heart (PMID 2894880)
- [Idazoxan co-treated with Prazosin] results in decreased regulation of heart rate, in Heart (PMID 2894880)
- [Idazoxan co-treated with Prazosin] results in increased regulation of heart rate, in Heart (PMID 2894880)
- Idazoxan inhibits the reaction [Pergolide results in decreased regulation of heart rate], in Heart (PMID 6707926)
- [Phenoxybenzamine co-treated with Idazoxan] results in increased regulation of heart rate, in Heart (PMID 2894880)
- Idazoxan inhibits the reaction [amitraz affects regulation of synaptic transmission, GABAergic], in Hippocampus, Neurons, Cells, Cultured (PMID 26141220)
- Idazoxan inhibits the reaction [amitraz affects regulation of synaptic transmission, glutamatergic], in Hippocampus, Neurons, Cells, Cultured (PMID 26141220)
- Idazoxan inhibits the reaction [[Brimonidine Tartrate co-treated with Reserpine] promotes the reaction [Potassium Chloride results in increased vasoconstriction]], in Tail, Arteries (PMID 1678717)
- Idazoxan inhibits the reaction [Brimonidine Tartrate inhibits the reaction [Potassium Chloride results in increased vasoconstriction]], in Tail, Arteries (PMID 1678717)
